Text mining of the figure suggests these Homo sapiens genes: PDC, ALAS2, ALAS1, IREB2, STEAP3, PPOX, FECH, KGD4

Caption: A connected network for control of heme homeostasis. (A) Overview of the intracellular metabolism of heme. Intracellular heme is synthesized (in red; Pr: propionate groups) and made available for heme-dependent functions prior to its degradation by heme oxygenase (HO-1 and HO-2; in green). The balance between these two pathways maintains heme homeostasis. The first step of heme biosynthesis—condensation of Suc-CoA and glycine by ALAS1—is dependent on the TCA cycle which produces Suc-CoA. The conversion of pyruvate into acetyl-CoA (shown on the Left) by the PDC is a main TCA cycle point of entry during anabolic metabolism. Alternate routes for the provision of Suc-CoA for heme synthesis are shown for red blood cells undergoing the late stages of erythropoiesis (gray) (60), and brown adipocytes (brown; BCAA: branched Chain Amino Acids) (61). Heme degradation leads to the formation of the biliverdin (green) and bilirubin (yellow; BLVR: biliverdin reductase). These linear tetrapyrroles are ultimately excreted but function as key antioxidants. (B) Schematic representation of observed responses to changes in heme concentration in HEK293 cells following incubation with SA (blue), hemin (red), or ZnPP (purple). Thick colored arrows show protein up-/down regulation or pathway activation/inactivation, and thin arrows show enzymatic conversions. (i) Under conditions of decreased heme, through inhibition of heme biosynthesis with SA, oxidative phosphorylation is inhibited, ALAS-1 is up-regulated, and the capacity for extracellular heme uptake is increased. (ii) Under conditions of increased heme, heme biosynthesis and degradation are, respectively, down-regulated (ALAS-1) and upregulated (HO-1). Inactivation of the TCA cycle limits the supply of substrates (Suc-CoA) for heme biosynthesis with the down-regulation of the IDH3 and KGD4 subunits of PDC. The upregulation of HO-1 releases iron [shown in (A)] from excess heme, which in turn down-regulates the IREB-2, TfR, and STEAP-3 iron acquisition proteins and up-regulates the iron storage protein ferritin, consistent with a response to iron overload under these conditions. (iii) Incubation with ZnPP up-regulates HO-1 but inhibits heme oxygenase activity leading to heme accumulation. The measured effects on heme biosynthesis under these conditions extend beyond the immediate down-regulation of ALAS-1 and include up-regulation of the PPOX and FECH heme synthesis enzymes. Several concomitant pathways consistent with increased levels of oxidative stress were observed, particularly mediated by the BACH1-Nrf2 regulation axis, and also leading to decreased mitochondrial mass (see text). Metabolic maps and a summary table of the main effects determined by each condition in (i–iii) are available in SI Appendix, Fig. S14 and Table S5, respectively
Paper: An extended network for regulation of heme homeostasis in cells. Andrea E. Gallio, et al. Proc Natl Acad Sci U S A. 2025 Sep 30;122(40). PMC12519212, F6
Pathway figure: Connected network for control of heme homeostasis
